prion pathway
Signed pathway graph from BioCarta. Organism: Homo sapiens.

BCL2 activates or gives rise to (+) PRNP
DNAJB6 activates or gives rise to (+) PRNP
GFAP activates or gives rise to (+) PRNP
HSP40 activates or gives rise to (+) PRNP
HSPA5 activates or gives rise to (+) PRNP
Laminin/LAMR1 is a complex of RPSA, Laminin
Laminin/LAMR1 activates or gives rise to (+) PRNP
PRNP activates or gives rise to (+) PrPsc

Genes (7): BCL2, DNAJB1P1, DNAJB6, GFAP, HSPA5, PRNP, RPSA